Text mining of the figure suggests these Homo sapiens genes: MYD88, IRAK2, TRAF6

Caption: A model for the IL-1 signaling pathway. See the text for details. PC, phosphatidylcholine.
Paper: Mutant Cells That Do Not Respond to Interleukin-1 (IL-1) Reveal a Novel Role for IL-1 Receptor-Associated Kinase. Xiaoxia Li, et al. Mol Cell Biol. 1999 Jul;19(7):4643-4652. PMC84262, F1
Pathway figure: IL-1 signaling pathway
